tm4sf4 (ZFIN:ZDB-GENE-040801-231)
GO-CAM causal activity model. Organism: Danio rerio.

Annotated activities:
- tm4sf4 acts causally upstream of or within negative regulation of pancreatic A cell differentiation [PMID 21750032]
- tm4sf4 acts causally upstream of or within endocrine pancreas development [PMID 21750032]
- tm4sf4 acts causally upstream of or within pancreatic epsilon cell differentiation [PMID 21750032]
- tm4sf4 acts causally upstream of or within negative regulation of type B pancreatic cell development [PMID 21750032]
- tm4sf4 has no recorded molecular function [GO_REF:0000015]